Lipoprotein biosynthesis (diacylglyceryl transfer) in Acinetobacter baumannii (strain AB0057)

Class: Protein modification

Member: Phosphatidylglycerol--prolipoprotein diacylglyceryl transferase, gene lgt (AB57_0544), UniProt B7I4U3, EC 2.5.1.145
  L-cysteinyl-[prolipoprotein] + a 1,2-diacyl-sn-glycero-3-phospho-(1'-sn-glycerol) = an S-1,2-diacyl-sn-glyceryl-L-cysteinyl-[prolipoprotein] + sn-glycerol 1-phosphate + H(+) [RHEA:56712]
  Location: Cell inner membrane; Multi-pass membrane protein
  Evidence for the pathway: by sequence model
